EC 1.14.14.4: choline monooxygenase (BRENDA)
Class: Oxidoreductases > Acting on paired donors, with incorporation or reduction of molecular oxygen > With reduced flavin or flavoprotein as one donor, and incorporation of one atom of oxygen into the other donor
deleted, identical to EC 1.14.15.7